Organism: Homo sapiens
Source: Lambert2018, binding domain

Members (2):
- TRERF1, ZNF541

Category: C2H2 ZF; Myb/SANT